3,3',4,5'-tetrahydroxystilbene
Homo sapiens, Comparative Toxicogenomics Database, MeSH C041525

3,3',4,5'-tetrahydroxystilbene results in increased expression of mRNA:
- ATG5, ATG7, BAX, CASP3, CASP8, CASP9, FADD, MAP1LC3A, MAP1LC3B (PMID 39004823)
- CYP3A4, NR1I2 (PMID 29933105)
- CYP1A1 (PMID 28279696)
- SULT1E1 (PMID 24610083)
- TNFRSF10B (PMID 21167276)

3,3',4,5'-tetrahydroxystilbene results in decreased activity of protein:
- UGT1A6, UGT1A7, UGT1A8, UGT1A9 (PMID 32446839)
- CYP17A1, SULT1E1 (PMID 24610083)
- ABCC1 (PMID 16827148)
- AMD1 (PMID 12663506)
- DIO2 (PMID 17327447)
- HLCS (PMID 26303405)
- IKBKB (PMID 20584749)
- INSR (PMID 22298784)
- SOD2 (PMID 24398169)

3,3',4,5'-tetrahydroxystilbene results in decreased expression of mRNA:
- CYP11A1, CYP21A2, HSD3B2, SULT2A1 (PMID 24610083)
- CCL11 (PMID 22254182)
- ODC1 (PMID 12663506)
- PROS1 (PMID 20926118)
- SOD2 (PMID 24398169)

3,3',4,5'-tetrahydroxystilbene results in increased expression of protein:
- HIF1A, SIRT1 (PMID 22245592)
- ABCB1 (PMID 30940561)
- CYP1A1 (PMID 28279696)
- JUN (PMID 12663506)
- TNFRSF10B (PMID 21167276)
- TP53 (PMID 26341291)

3,3',4,5'-tetrahydroxystilbene results in increased activity of protein:
- CASP8, CASP9 (PMID 16158945)
- AHR (PMID 28279696)
- CASP3 (PMID 11681415)
- ESR2 (PMID 17935960)
- SIRT1 (PMID 17327447)

3,3',4,5'-tetrahydroxystilbene results in decreased expression of protein:
- CTNNB1, EGLN1 (PMID 22245592)
- MYC (PMID 12663506)
- SQSTM1 (PMID 30940561)

3,3',4,5'-tetrahydroxystilbene results in increased cleavage of protein:
- CASP8, CASP9 (PMID 21167276)
- PARP1 (PMID 30940561)

3,3',4,5'-tetrahydroxystilbene results in decreased secretion of protein:
- APP (PMID 16162502)
- CCL11 (PMID 22254182)

3,3',4,5'-tetrahydroxystilbene binds to protein:
- JAK1, STAT3 (PMID 18995957)

3,3',4,5'-tetrahydroxystilbene affects the expression of mRNA:
- BECN1 (PMID 39004823)

3,3',4,5'-tetrahydroxystilbene results in increased metabolism of protein:
- IKBKB (PMID 20584749)

3,3',4,5'-tetrahydroxystilbene affects the localization of protein:
- RAC1 (PMID 17194732)

3,3',4,5'-tetrahydroxystilbene results in decreased susceptibility to protein:
- TNF (PMID 12444159)

3,3',4,5'-tetrahydroxystilbene results in increased expression of protein modified form:
- TP53 (PMID 26341291)

Interactions in context:
- 3,3',4,5'-tetrahydroxystilbene inhibits the reaction [ABCC1 protein results in increased transport of 2',7'-bis-(carboxypropyl)-5(6)-carboxyfluorescein] (PMID 16827148)
- 3,3',4,5'-tetrahydroxystilbene inhibits the reaction [Tetrachlorodibenzodioxin promotes the reaction [AHR protein binds to CYP1A1 enhancer]] (PMID 20846786)
- 3,3',4,5'-tetrahydroxystilbene inhibits the reaction [Tetrachlorodibenzodioxin promotes the reaction [AHR protein binds to CYP1B1 enhancer]] (PMID 20846786)
- 3,3',4,5'-tetrahydroxystilbene inhibits the reaction [Tetrachlorodibenzodioxin results in increased activity of AHR protein] (PMID 28279696)
- PD 150606 inhibits the reaction [3,3',4,5'-tetrahydroxystilbene affects the localization of AIFM1 protein] (PMID 20484155)
- 3,3',4,5'-tetrahydroxystilbene inhibits the reaction [Tetrachlorodibenzodioxin promotes the reaction [ARNT protein binds to CYP1A1 enhancer]] (PMID 20846786)
- 3,3',4,5'-tetrahydroxystilbene inhibits the reaction [Tetrachlorodibenzodioxin promotes the reaction [ARNT protein binds to CYP1B1 enhancer]] (PMID 20846786)
- 3,3',4,5'-tetrahydroxystilbene promotes the reaction [Hydrogen Peroxide results in increased phosphorylation of ATM protein] (PMID 24933654)
- [3,3',4,5'-tetrahydroxystilbene co-treated with TNFSF10 protein] results in increased activity of CASP3 protein (PMID 21167276)
- 3,3',4,5'-tetrahydroxystilbene results in increased activity of and results in increased cleavage of CASP3 protein (PMID 21167276)
- 3,3',4,5'-tetrahydroxystilbene inhibits the reaction [CCND1 protein results in increased expression of TNF protein] (PMID 12444159)
- 3,3',4,5'-tetrahydroxystilbene inhibits the reaction [TNF protein results in increased activity of CHUK protein] (PMID 12444159)
- [3,3',4,5'-tetrahydroxystilbene results in increased activity of SIRT1 protein] which results in decreased expression of CTNNB1 protein (PMID 22245592)
- 3,3',4,5'-tetrahydroxystilbene inhibits the reaction [IL24 protein results in increased expression of CXCL8 protein] (PMID 25168428)
- 3,3',4,5'-tetrahydroxystilbene inhibits the reaction [[Lipopolysaccharides co-treated with IFNG protein] results in increased expression of CXCL8 mRNA] (PMID 15779068)
- 3,3',4,5'-tetrahydroxystilbene inhibits the reaction [[Lipopolysaccharides co-treated with IFNG protein] results in increased expression of CXCL8 protein] (PMID 15779068)
- 3,3',4,5'-tetrahydroxystilbene inhibits the reaction [[Tetradecanoylphorbol Acetate co-treated with Calcimycin] results in increased expression of CXCL8 mRNA] (PMID 23426871)
- 3,3',4,5'-tetrahydroxystilbene inhibits the reaction [[Tetradecanoylphorbol Acetate co-treated with Calcimycin] results in increased secretion of CXCL8 protein] (PMID 23426871)
- CYP1A1 protein affects the chemical synthesis of 3,3',4,5'-tetrahydroxystilbene (PMID 15276085)
- CYP1A2 protein affects the chemical synthesis of 3,3',4,5'-tetrahydroxystilbene (PMID 15276085)
- CYP1B1 protein affects the chemical synthesis of 3,3',4,5'-tetrahydroxystilbene (PMID 15276085)
- [3,3',4,5'-tetrahydroxystilbene results in increased activity of SIRT1 protein] which results in decreased expression of EGLN1 protein (PMID 22245592)
- PD 150606 inhibits the reaction [3,3',4,5'-tetrahydroxystilbene affects the localization of ENDOG protein] (PMID 20484155)
- 3,3',4,5'-tetrahydroxystilbene binds to and results in increased activity of ESR1 protein (PMID 15120416)
- 3,3',4,5'-tetrahydroxystilbene promotes the reaction [ESR1 protein binds to GREB1 enhancer] (PMID 20846786)
- Fulvestrant inhibits the reaction [3,3',4,5'-tetrahydroxystilbene results in increased activity of ESR2 protein] (PMID 17935960)
- 3,3',4,5'-tetrahydroxystilbene results in increased expression of and results in increased activity of FOS protein (PMID 12663506)
- 3,3',4,5'-tetrahydroxystilbene promotes the reaction [NCOA3 protein binds to GREB1 enhancer] (PMID 20846786)
- [3,3',4,5'-tetrahydroxystilbene results in increased activity of SIRT1 protein] which results in increased expression of HIF1A protein (PMID 22245592)
- 3,3',4,5'-tetrahydroxystilbene results in increased expression of and results in increased activity of HMOX1 protein (PMID 25815690)
- NFE2L2 protein affects the reaction [3,3',4,5'-tetrahydroxystilbene results in increased expression of and results in increased activity of HMOX1 protein] (PMID 25815690)
- 3,3',4,5'-tetrahydroxystilbene inhibits the reaction [HRAS protein results in increased activity of MMP2 protein] (PMID 23877152)
- 3,3',4,5'-tetrahydroxystilbene inhibits the reaction [beryllium sulfate results in increased expression of ICAM1 mRNA] (PMID 18539414)
- 3,3',4,5'-tetrahydroxystilbene inhibits the reaction [beryllium sulfate results in increased secretion of ICAM1 protein] (PMID 18539414)
- 3,3',4,5'-tetrahydroxystilbene inhibits the reaction [[Lipopolysaccharides co-treated with IFNG protein] results in increased expression of TNF mRNA] (PMID 15779068)
- 3,3',4,5'-tetrahydroxystilbene inhibits the reaction [[Lipopolysaccharides co-treated with IFNG protein] results in increased expression of TNF protein] (PMID 15779068)
- 3,3',4,5'-tetrahydroxystilbene inhibits the reaction [Tetradecanoylphorbol Acetate results in increased activity of IKBKB protein] (PMID 20584749)
- Dithiothreitol inhibits the reaction [3,3',4,5'-tetrahydroxystilbene inhibits the reaction [Tetradecanoylphorbol Acetate results in increased activity of IKBKB protein]] (PMID 20584749)
- 3,3',4,5'-tetrahydroxystilbene inhibits the reaction [IL24 protein results in increased expression of MMP1 protein] (PMID 25168428)
- 3,3',4,5'-tetrahydroxystilbene inhibits the reaction [Palmitic Acid results in increased secretion of IL6 protein] (PMID 25815690)
- tin protoporphyrin IX inhibits the reaction [3,3',4,5'-tetrahydroxystilbene inhibits the reaction [Palmitic Acid results in increased secretion of IL6 protein]] (PMID 25815690)
- 3,3',4,5'-tetrahydroxystilbene inhibits the reaction [Palmitic Acid inhibits the reaction [INS protein results in increased phosphorylation of IRS1 protein]] (PMID 25815690)
- 3,3',4,5'-tetrahydroxystilbene inhibits the reaction [Palmitic Acid inhibits the reaction [INS protein results in increased phosphorylation of NOS3 protein]] (PMID 25815690)
- 3,3',4,5'-tetrahydroxystilbene inhibits the reaction [Palmitic Acid inhibits the reaction [INS protein results in increased uptake of Deoxyglucose]] (PMID 25815690)
- tin protoporphyrin IX inhibits the reaction [3,3',4,5'-tetrahydroxystilbene inhibits the reaction [Palmitic Acid inhibits the reaction [INS protein results in increased phosphorylation of IRS1 protein]]] (PMID 25815690)
- tin protoporphyrin IX inhibits the reaction [3,3',4,5'-tetrahydroxystilbene inhibits the reaction [Palmitic Acid inhibits the reaction [INS protein results in increased phosphorylation of NOS3 protein]]] (PMID 25815690)
- tin protoporphyrin IX inhibits the reaction [3,3',4,5'-tetrahydroxystilbene inhibits the reaction [Palmitic Acid inhibits the reaction [INS protein results in increased uptake of Deoxyglucose]]] (PMID 25815690)
- 3,3',4,5'-tetrahydroxystilbene inhibits the reaction [TNF protein results in increased expression of MMP9 protein] (PMID 12444159)
- [3,3',4,5'-tetrahydroxystilbene results in increased activity of SIRT1 protein] which results in decreased expression of MYC protein (PMID 22245592)
- 3,3',4,5'-tetrahydroxystilbene results in increased expression of and results in increased activity of NFE2L2 protein (PMID 25815690)
- 3,3',4,5'-tetrahydroxystilbene inhibits the reaction [TNF protein results in increased activity of [RELA protein binds to NFKB1 protein]] (PMID 12444159)
- 3,3',4,5'-tetrahydroxystilbene inhibits the reaction [Tetradecanoylphorbol Acetate results in increased phosphorylation of and results in increased degradation of NFKBIA protein] (PMID 20155627)
- 3,3',4,5'-tetrahydroxystilbene inhibits the reaction [Tetradecanoylphorbol Acetate results in increased phosphorylation of NFKBIA protein] (PMID 20584749)
- 3,3',4,5'-tetrahydroxystilbene inhibits the reaction [TNF protein results in increased phosphorylation of NFKBIA protein] (PMID 12444159)
- 3,3',4,5'-tetrahydroxystilbene results in increased activity of and results in increased expression of NR1I2 protein (PMID 29933105)
- sulforaphane inhibits the reaction [3,3',4,5'-tetrahydroxystilbene results in increased activity of NR1I2 protein] (PMID 29933105)
- 3,3',4,5'-tetrahydroxystilbene results in decreased expression of and results in decreased activity of ODC1 protein (PMID 12663506)
- 3,3',4,5'-tetrahydroxystilbene binds to and results in decreased activity of PTGS2 protein (PMID 15465334)
- 3,3',4,5'-tetrahydroxystilbene inhibits the reaction [PTGS2 protein results in increased expression of TNF protein] (PMID 12444159)
- 3,3',4,5'-tetrahydroxystilbene inhibits the reaction [Tetradecanoylphorbol Acetate results in increased expression of PTGS2] (PMID 20155627)
- 3,3',4,5'-tetrahydroxystilbene inhibits the reaction [Tetradecanoylphorbol Acetate results in increased expression of PTGS2 protein] (PMID 20584749)
- Dithiothreitol inhibits the reaction [3,3',4,5'-tetrahydroxystilbene inhibits the reaction [Tetradecanoylphorbol Acetate results in increased expression of PTGS2 protein]] (PMID 20584749)
- 3,3',4,5'-tetrahydroxystilbene inhibits the reaction [Palmitic Acid results in increased phosphorylation of and results in increased activity of RELA protein] (PMID 25815690)
- 3,3',4,5'-tetrahydroxystilbene inhibits the reaction [Tetradecanoylphorbol Acetate affects the localization of RELA protein] (PMID 20155627)
- 3,3',4,5'-tetrahydroxystilbene inhibits the reaction [TNF protein affects the localization of and results in increased phosphorylation of RELA protein] (PMID 12444159)
- tin protoporphyrin IX inhibits the reaction [3,3',4,5'-tetrahydroxystilbene inhibits the reaction [Palmitic Acid results in increased phosphorylation of and results in increased activity of RELA protein]] (PMID 25815690)
- 3,3',4,5'-tetrahydroxystilbene inhibits the reaction [Tretinoin results in increased activity of STS protein] (PMID 16178010)
- [3,3',4,5'-tetrahydroxystilbene results in decreased activity of SULT1E1 protein] which results in increased abundance of Estradiol (PMID 24610083)
- 3,3',4,5'-tetrahydroxystilbene inhibits the reaction [Arsenic Trioxide results in increased phosphorylation of SYK protein] (PMID 19925860)
- [3,3',4,5'-tetrahydroxystilbene results in decreased activity of SYK protein] which results in decreased abundance of phosphatidylinositol 3,4,5-triphosphate (PMID 12606772)
- 3,3',4,5'-tetrahydroxystilbene inhibits the reaction [Palmitic Acid results in increased secretion of TNF protein] (PMID 25815690)
- 3,3',4,5'-tetrahydroxystilbene inhibits the reaction [[Tetradecanoylphorbol Acetate co-treated with Calcimycin] results in increased expression of TNF mRNA] (PMID 23426871)
- 3,3',4,5'-tetrahydroxystilbene inhibits the reaction [[Tetradecanoylphorbol Acetate co-treated with Calcimycin] results in increased secretion of TNF protein] (PMID 23426871)
- tin protoporphyrin IX inhibits the reaction [3,3',4,5'-tetrahydroxystilbene inhibits the reaction [Palmitic Acid results in increased secretion of TNF protein]] (PMID 25815690)
- 2-(2-amino-3-methoxyphenyl)-4H-1-benzopyran-4-one inhibits the reaction [3,3',4,5'-tetrahydroxystilbene results in increased expression of TNFRSF10B protein] (PMID 21167276)

Effects on cell and tissue processes:
- 3,3',4,5'-tetrahydroxystilbene results in increased apoptotic DNA fragmentation, in Blood, Cell Line, Tumor, Mitochondria (PMID 30940561)
- 3,3',4,5'-tetrahydroxystilbene results in increased apoptotic process, in Blood, Cell Line, Tumor (PMID 30940561)
- 3,3',4,5'-tetrahydroxystilbene results in increased autophagy, in Blood, Cell Line, Tumor (PMID 30940561)
- 3,3',4,5'-tetrahydroxystilbene results in decreased cell population proliferation, in Jurkat Cells (PMID 24398169)
- 3,3',4,5'-tetrahydroxystilbene results in decreased cellular metabolic process, in Blood, Cell Line, Tumor (PMID 30940561)
- 3,3',4,5'-tetrahydroxystilbene inhibits the reaction [benzylamine results in increased hydrogen peroxide biosynthetic process], in Abdominal Fat (PMID 27475863)
- 3,3',4,5'-tetrahydroxystilbene inhibits the reaction [Tyramine results in increased hydrogen peroxide biosynthetic process], in Abdominal Fat (PMID 27475863)
- 3,3',4,5'-tetrahydroxystilbene results in decreased hydrogen peroxide biosynthetic process, in Abdominal Fat (PMID 27475863)
- 3,3',4,5'-tetrahydroxystilbene results in increased negative regulation of apoptotic process, in Bone Marrow, Cell Line, Tumor (PMID 39004823)
- 3,3',4,5'-tetrahydroxystilbene results in increased negative regulation of cell migration, in Bone Marrow, Cell Line, Tumor (PMID 39004823)
- 3,3',4,5'-tetrahydroxystilbene results in increased negative regulation of cell population proliferation, in Bone Marrow, Cell Line, Tumor (PMID 39004823)
- 3,3',4,5'-tetrahydroxystilbene affects negative regulation of cortisol secretion, in Adrenal Glands, Cell Line, Tumor (PMID 24610083)
- 3,3',4,5'-tetrahydroxystilbene affects negative regulation of dehydroepiandrosterone secretion, in Adrenal Glands, Cell Line, Tumor (PMID 24610083)
- 3,3',4,5'-tetrahydroxystilbene results in increased negative regulation of mitochondrial membrane potential, in Bone Marrow, Cell Line, Tumor (PMID 39004823)
- 3,3',4,5'-tetrahydroxystilbene affects negative regulation of phosphatidylinositol 3-kinase activity, in Breast, Cell Line, Tumor (PMID 23877152)
- 3,3',4,5'-tetrahydroxystilbene affects negative regulation of testosterone secretion, in Adrenal Glands, Cell Line, Tumor (PMID 24610083)
- 3,3',4,5'-tetrahydroxystilbene inhibits the reaction [Palmitic Acid inhibits the reaction [INS protein results in increased nitric oxide biosynthetic process]], in Human Umbilical Vein Endothelial Cells (PMID 25815690)
- tin protoporphyrin IX inhibits the reaction [3,3',4,5'-tetrahydroxystilbene inhibits the reaction [Palmitic Acid inhibits the reaction [INS protein results in increased nitric oxide biosynthetic process]]], in Human Umbilical Vein Endothelial Cells (PMID 25815690)
- 3,3',4,5'-tetrahydroxystilbene results in increased nucleus disassembly, in Blood, Cell Line, Tumor, Mitochondria (PMID 30940561)
- 3,3',4,5'-tetrahydroxystilbene results in increased phosphatidylserine exposure on apoptotic cell surface, in Blood, Cell Line, Tumor (PMID 30940561)
- 3,3',4,5'-tetrahydroxystilbene affects positive regulation of aldosterone secretion, in Adrenal Glands, Cell Line, Tumor (PMID 24610083)
- 3,3',4,5'-tetrahydroxystilbene results in increased positive regulation of apoptotic DNA fragmentation, in HL-60 Cells (PMID 16158945)
- 3,3',4,5'-tetrahydroxystilbene results in increased positive regulation of autophagy, in Bone Marrow, Cell Line, Tumor (PMID 39004823)
- 3,3',4,5'-tetrahydroxystilbene results in increased positive regulation of cell death, in Mouth, Epithelial Cells, Cell Line, Tumor (PMID 16158945)
- 3,3',4,5'-tetrahydroxystilbene results in increased positive regulation of cell death, in Submandibular Gland, Cell Line, Tumor (PMID 16158945)
- 3,3',4,5'-tetrahydroxystilbene results in increased positive regulation of cell death, in Gingiva, Fibroblasts, Cells, Cultured (PMID 16158945)
- 3,3',4,5'-tetrahydroxystilbene results in increased positive regulation of cell death, in Dental Pulp, Cells, Cultured (PMID 16158945)
- 3,3',4,5'-tetrahydroxystilbene inhibits the reaction [HRAS protein affects positive regulation of cell migration], in Breast, Cell Line, Tumor (PMID 23877152)
- 1-(6-((3-methoxyestra-1,3,5(10)-trien-17-yl)amino)hexyl)-1H-pyrrole-2,5-dione inhibits the reaction [3,3',4,5'-tetrahydroxystilbene results in increased positive regulation of cytosolic calcium ion concentration involved in phospholipase C-activating G protein-coupled signaling pathway], in Hepatocytes, Cell Line, Tumor (PMID 26341291)
- 2-aminoethoxydiphenyl borate inhibits the reaction [3,3',4,5'-tetrahydroxystilbene results in increased positive regulation of cytosolic calcium ion concentration involved in phospholipase C-activating G protein-coupled signaling pathway], in Hepatocytes, Cell Line, Tumor (PMID 26341291)
- 3,3',4,5'-tetrahydroxystilbene results in increased positive regulation of cytosolic calcium ion concentration involved in phospholipase C-activating G protein-coupled signaling pathway, in Hepatocytes, Cell Line, Tumor (PMID 26341291)
- 3,3',4,5'-tetrahydroxystilbene affects positive regulation of estradiol secretion, in Adrenal Glands, Cell Line, Tumor (PMID 24610083)
- 3,3',4,5'-tetrahydroxystilbene inhibits the reaction [[Tetradecanoylphorbol Acetate co-treated with Calcimycin] affects positive regulation of interleukin-8 production], in Mast Cells, Cell Line (PMID 23426871)
- 3,3',4,5'-tetrahydroxystilbene results in decreased positive regulation of phagocytosis, in Monocytes, Cell Line (PMID 17958546)
- 3,3',4,5'-tetrahydroxystilbene affects positive regulation of progesterone secretion, in Adrenal Glands, Cell Line, Tumor (PMID 24610083)
- 3,3',4,5'-tetrahydroxystilbene results in increased positive regulation of protein serine/threonine kinase activity, in Hep G2 Cells (PMID 18434188)
- 3,3',4,5'-tetrahydroxystilbene results in increased positive regulation of reactive oxygen species biosynthetic process, in Bone Marrow, Cell Line, Tumor (PMID 39004823)
- [Thapsigargin results in increased positive regulation of release of sequestered calcium ion into cytosol] which results in decreased susceptibility to 3,3',4,5'-tetrahydroxystilbene, in Hepatocytes, Cell Line, Tumor (PMID 26341291)
- 3,3',4,5'-tetrahydroxystilbene inhibits the reaction [[Tetradecanoylphorbol Acetate co-treated with Calcimycin] affects positive regulation of tumor necrosis factor production], in Mast Cells, Cell Line (PMID 23426871)
- 3,3',4,5'-tetrahydroxystilbene inhibits the reaction [Palmitic Acid results in increased reactive oxygen species biosynthetic process], in Human Umbilical Vein Endothelial Cells (PMID 25815690)
- 3,3',4,5'-tetrahydroxystilbene results in decreased reactive oxygen species biosynthetic process, in Blood, Cell Line, Tumor (PMID 30940561)
- tin protoporphyrin IX inhibits the reaction [3,3',4,5'-tetrahydroxystilbene inhibits the reaction [Palmitic Acid results in increased reactive oxygen species biosynthetic process]], in Human Umbilical Vein Endothelial Cells (PMID 25815690)
- 3,3',4,5'-tetrahydroxystilbene results in increased regulation of cellular response to stress, in Bone Marrow, Cell Line, Tumor (PMID 39004823)
- 3,3',4,5'-tetrahydroxystilbene inhibits the reaction [[Tetradecanoylphorbol Acetate co-treated with Calcimycin] affects regulation of JNK cascade], in Mast Cells, Cell Line (PMID 23426871)
- 3,3',4,5'-tetrahydroxystilbene affects regulation of mitochondrial membrane potential, in Blood, Cell Line, Tumor, Mitochondria (PMID 30940561)
- 3,3',4,5'-tetrahydroxystilbene inhibits the reaction [[Tetradecanoylphorbol Acetate co-treated with Calcimycin] affects regulation of p38MAPK cascade], in Mast Cells, Cell Line (PMID 23426871)
